Organism: Thermus thermophilus (strain ATCC 27634 / DSM 579 / HB8)

Member: N(1)-aminopropylagmatine ureohydrolase, gene TTHA1129, UniProt Q5SJ85, EC 3.5.3.24
  N(1)-(3-aminopropyl)agmatine + H2O = urea + spermidine [RHEA:35827] PMID:15983049
  Cofactors: Mn(2+)
  Location: Cytoplasm
  Function: Involved in the biosynthesis of polyamines which are thought to support the growth of thermophilic microorganisms under high-temperature conditions. It seems that long-chain and branched-chain of polyamines effectively stabilize DNA and RNA, respectively. Catalyzes the decarboxylation of N1-(3-aminopropyl)agmatine to yield spermidine and urea. It cannot use agmatine as substrate.

Pathway: spermidine biosynthesis (amine and polyamine biosynthesis) in Thermus thermophilus (strain ATCC 27634 / DSM 579 / HB8).
